ZRSR1: innate immunity interactions
Curated in InnateDB. Organism: Homo sapiens.

ZRSR2 interacts with ZRSR1 (physical association). anti tag coimmunoprecipitation, epithelial cell, embryonic kidney cell line, PMID 26186194